Organism: Mus musculus

Ligands in cell-cell communication lists:
1. Adam2 (Disintegrin and metalloproteinase domain-containing protein 2): listed by Cain 2020, CellTalkDB, ConnectomeDB2025, LIANA mouse consensus, NicheNet v1, OmniPath ligrecextra, Skelly 2018; stimulation; PMID 9971748, 10518536, 9889149
2. Adam9 (Disintegrin and metalloproteinase domain-containing protein 9): listed by Cain 2020, CellTalkDB, ConnectomeDB2025, LIANA mouse consensus, NicheNet v1, Skelly 2018; inferred from the human pair; PMID 27699237, 10825303, 15361064
3. Lamb1 (Laminin subunit beta-1): listed by Cain 2020, CellTalkDB, ConnectomeDB2025, NicheNet v1, OmniPath ligrecextra, Skelly 2018; inferred from the human pair; stimulation; PMID 10842354, 10585296, 7699012, 7721947, 11733063, 34188035
4. Lama1 (Laminin subunit alpha-1): listed by Cain 2020, ConnectomeDB2025, NicheNet v1, OmniPath ligrecextra, Skelly 2018; inferred from the human pair; PMID 12123670, 7699012, 32196115, 7721947, 10842354
5. Lamc2 (Laminin subunit gamma-2): listed by Cain 2020, CellTalkDB, ConnectomeDB2025, NicheNet v1, Skelly 2018; inferred from the human pair; PMID 10842354, 16413178
6. Thbs2 (Thrombospondin-2): listed by Cain 2020, ConnectomeDB2025, LIANA mouse consensus, OmniPath ligrecextra, Skelly 2018; inferred from the human pair; stimulation; PMID 12909644
7. Col6a1 (Collagen alpha-1(VI) chain): listed by Cain 2020, LIANA mouse consensus, OmniPath ligrecextra, Skelly 2018; stimulation; PMID 32196115
8. Fn1 (Fibronectin): listed by Cain 2020, LIANA mouse consensus, OmniPath ligrecextra, Skelly 2018; stimulation; PMID 32196115
9. Lama2 (Laminin subunit alpha-2): listed by Cain 2020, NicheNet v1, OmniPath ligrecextra, Skelly 2018; predicted; stimulation; PMID 32196115, 7721947
10. Lama4 (Laminin subunit alpha-4): listed by Cain 2020, ConnectomeDB2025, OmniPath ligrecextra, Skelly 2018; inferred from the human pair; stimulation; PMID 10585296, 12454288, 32196115
11. Lama5 (Laminin subunit alpha-5): listed by Cain 2020, ConnectomeDB2025, OmniPath ligrecextra, Skelly 2018; inferred from the human pair; stimulation; PMID 10194432, 16413178, 10671376, 11733063, 32196115, 34188035
12. Lamb3 (Laminin subunit beta-3): listed by Cain 2020, ConnectomeDB2025, OmniPath ligrecextra, Skelly 2018; inferred from the human pair; stimulation; PMID 12123670, 16413178, 32196115, 8143784
13. Lamc3 (Laminin subunit gamma-3): listed by Cain 2020, NicheNet v1, OmniPath ligrecextra, Skelly 2018; PMID 32196115
14. Mdk (Midkine): listed by Cain 2020, ConnectomeDB2025, OmniPath ligrecextra, Skelly 2018; inferred from the human pair; PMID 15466886, 32196115
15. Thbs1 (Thrombospondin-1): listed by Cain 2020, ConnectomeDB2025, LIANA mouse consensus, Skelly 2018; inferred from the human pair; PMID 12909644, 40083708
16. Dusp18 (Dual specificity protein phosphatase 18): listed by Cain 2020, NicheNet v1, OmniPath ligrecextra; stimulation; PMID 10842354
17. Lamc1 (Laminin subunit gamma-1): listed by Cain 2020, ConnectomeDB2025, Skelly 2018; inferred from the human pair; PMID 10585296, 16413178, 7699012
18. Adam17 (Disintegrin and metalloproteinase domain-containing protein 17): listed by CellTalkDB, ConnectomeDB2025; PMID 23888051
19. Lamb2 (Laminin subunit beta-2): listed by ConnectomeDB2025, NicheNet v1; inferred from the human pair; predicted; PMID 16413178, 7721947
20. App (Amyloid-beta precursor protein): listed by NicheNet v1; predicted
21. Ccn3 (CCN family member 3): listed by ConnectomeDB2025; inferred from the human pair; PMID 12695522
22. F8VQJ3: listed by OmniPath ligrecextra; stimulation; PMID 7721947, 10671376, 11733063, 10585296, 32196115, 34188035
23. G5E874: listed by OmniPath ligrecextra; stimulation; PMID 16413178, 8143784, 10842354
24. H2-T23 (H-2 class I histocompatibility antigen, D-37 alpha chain): listed by NicheNet v1; predicted
25. Igf1 (Insulin-like growth factor 1): listed by ConnectomeDB2025; inferred from the human pair; PMID 22351760
26. Igf2 (Insulin-like growth factor 2): listed by ConnectomeDB2025; inferred from the human pair; PMID 28873464
27. Itgb1 (Integrin beta-1): listed by NicheNet v1; predicted
28. Lama3 (Laminin subunit alpha-3): listed by ConnectomeDB2025; inferred from the human pair; PMID 12123670, 16413178
29. Lgals8 (Galectin-8): listed by ConnectomeDB2025; inferred from the human pair; PMID 10852818
30. Nrg1 (Pro-neuregulin-1, membrane-bound isoform): listed by ConnectomeDB2025; inferred from the human pair; PMID 20682778
31. Ntn1 (Netrin-1): listed by NicheNet v1; predicted
32. Ntn4 (Netrin-4): listed by ConnectomeDB2025; inferred from the human pair; PMID 21799154
33. Plaur (Urokinase plasminogen activator surface receptor): listed by ConnectomeDB2025; inferred from the human pair; PMID 11053440
34. Q80YQ1: listed by OmniPath ligrecextra; stimulation; PMID 12909644

Receptor: Itga6
Protein name: Integrin alpha-6